# YAP1-TEAD1 transcription factor complex
Organism: Mus musculus
Complex Portal accession: CPX-394
Also called: TEF-1 - YAP1 complex; YAP-TEAD complex
Assembly: Heterodimer

Transcription factor complex of enhancer factor TEF-1 (Tead) and coactivator Yap1. Plays key role in Hippo signaling pathway involved in organ size control and tumor supression by restricting proliferation and promoting apoptosis. Connective tissue growth factor (Ctgf) has been identified as a direct target gene.

Properties: Tead consists of 4 alpha helices and 12 beta strands, Yap1 is composed of 2 alpha helices, 1 beta strand and one coil. 3 interfaces between Tead and Yap1 are spread along the globular structure of Tead. Interaction is independent of Tead-bound DNA.

Gene Ontology: positive regulation of cell growth (GO:0030307); nucleus (GO:0005634); hippo signaling (GO:0035329); DNA-binding transcription activator activity, RNA polymerase II-specific (GO:0001228); RNA polymerase II regulatory region sequence-specific DNA binding (GO:0000977); TEAD-YAP complex (GO:0140552); positive regulation of transcription from RNA polymerase II promoter (GO:0045944)

Components:
1. Tead1 (Transcriptional enhancer factor TEF-1, UniProt P30051), 1 copy
2. Yap1 (Transcriptional coactivator YAP1, UniProt P46938), 1 copy

Evidence: biological system reconstruction evidence based on orthology evidence used in manual assertion (ECO:0005544)